Allethrins
Homo sapiens, Comparative Toxicogenomics Database, MeSH D000487

Allethrins results in increased expression of mRNA:
- BAX, CASP1, NLRP3, PYDC1 (PMID 36074087)
- IL1B, TNF (PMID 24055895)
- PPARG (PMID 32473317)
- WNT10B (PMID 12437293)

Allethrins results in increased activity of protein:
- MTF1, MYC, PPARG, RARA, SP1 (PMID 20143881)
- CASP3 (PMID 24055895)
- NR1I3 (PMID 28927721)

Allethrins results in increased expression of protein:
- BAX, MMP9 (PMID 24055895)

Allethrins results in decreased expression of protein:
- BCL2 (PMID 24055895)
- SQSTM1 (PMID 36528879)

Allethrins results in increased phosphorylation of protein:
- AKT1 (PMID 36528879)

Allethrins results in increased lipidation of protein:
- MAP1LC3B (PMID 36528879)

Effects on cell and tissue processes:
- Allethrins results in increased apoptotic process, in Cornea, Epithelium, Cells, Cultured (PMID 24055895)
- Allethrins results in decreased cell population proliferation, in Cornea, Epithelium, Cells, Cultured (PMID 24055895)
- Allethrins results in decreased cellular metabolic process, in Neutrophils (PMID 36528879)
- Allethrins results in decreased cellular metabolic process, in Epithelial Cells (PMID 36528879)
- Allethrins results in decreased cellular metabolic process, in Macrophages (PMID 36528879)
- Allethrins results in decreased cellular metabolic process, in THP-1 Cells (PMID 36528879)
- Allethrins results in decreased cellular metabolic process, in Neurons, Cell Line, Tumor (PMID 36074087)
- Allethrins results in increased cellular response to DNA damage stimulus, in Spleen, Lymphocytes, Cell Line (PMID 19591892)
- Allethrins results in increased cysteine-type endopeptidase activity, in Neurons, Cell Line, Tumor (PMID 36074087)
- Allethrins results in increased lipid oxidation, in Neurons, Cell Line, Tumor (PMID 36074087)
- [Allethrins results in increased lipid oxidation] which results in increased abundance of Malondialdehyde, in Neurons, Cell Line, Tumor (PMID 36074087)
- Allethrins results in increased mitochondrial depolarization, in Cornea, Epithelium, Cells, Cultured (PMID 24055895)
- Allethrins affects nitric oxide metabolic process, in Neurons, Cell Line, Tumor (PMID 36074087)
- [Allethrins affects nitric oxide metabolic process] which results in increased abundance of Nitric Oxide, in Neurons, Cell Line, Tumor (PMID 36074087)
- Allethrins affects reactive oxygen species metabolic process, in Neurons, Cell Line, Tumor (PMID 36074087)
- [Allethrins affects reactive oxygen species metabolic process] which results in increased abundance of Reactive Oxygen Species, in Neurons, Cell Line, Tumor (PMID 36074087)
- Allethrins results in increased release of cytochrome c from mitochondria, in Cornea, Epithelium, Cells, Cultured (PMID 24055895)
